MNXR110766: Unspecific Monooxygenase

Reaction: (9Z,12Z)-octadecadienoate (MNXM1108069) + H(+) (MNXM1) + O2 (MNXM735438) + NADPH (MNXM738702) = NADP(+) (MNXM5) + (12R,13S)-epoxy-(9Z)-octadecenoate (MNXM91839) + H2O (WATER)
Mass and charge balanced.
Compounds:
- (9Z,12Z)-octadecadienoate (MNXM1108069; chebi:30245), C18H31O2, charge -1, SMILES CCCCC/C=C\C/C=C\CCCCCCCC(=O)[O-]
- H(+) (MNXM1; mnx:PROTON), H, charge 1, SMILES [H+]
- O2 (MNXM735438; chebi:15379), O2, charge 0, SMILES O=O
- NADPH (MNXM738702; chebi:57783), C21H26N7O17P3, charge -4, SMILES NC(=O)C1=CN([C@@H]2O[C@H](COP(=O)([O-])OP(=O)([O-])OC[C@H]3O[C@@H](N4C=NC5=C4N=CN=C5N)[C@H](OP(=O)([O-])[O-])[C@@H]3O)[C@@H](O)[C@H]2O)C=CC1
- NADP(+) (MNXM5; chebi:58349), C21H25N7O17P3, charge -3, SMILES NC(=O)C1=CC=C[N+]([C@@H]2O[C@H](COP(=O)([O-])OP(=O)([O-])OC[C@H]3O[C@@H](N4C=NC5=C4N=CN=C5N)[C@H](OP(=O)([O-])[O-])[C@@H]3O)[C@@H](O)[C@H]2O)=C1
- (12R,13S)-epoxy-(9Z)-octadecenoate (MNXM91839; chebi:194416), C18H31O3, charge -1, SMILES CCCCC[C@@H]1O[C@@H]1C/C=C\CCCCCCCC(=O)[O-]
- H2O (WATER; mnx:WATER), H2O, charge 0, SMILES [H]O[H]
EC numbers: 1.14.13.-; 1.14.14.-; 1.14.14.1 (unspecific monooxygenase)

The same reaction in each source database:
- BiGG HMR_2457 (Unspecific Monooxygenase): H2O H2O + Nicotinamide adenine dinucleotide phosphate + 12(13)-EpOME = H+ + Nicotinamide adenine dinucleotide phosphate - reduced + O2 O2 + Linoleic acid (all cis C18:2) n-6
- KEGG R07056: Linoleate + Oxygen + NADPH + H+ <=> 12(13)-EpOME + NADP+ + H2O
- ModelSEED rxn04862 (R07056): NADPH + O2 + H+ + Linoleate = H2O + NADP + 12(13)-EpOME
- ModelSEED rxn37427 (RXN-9703.v.metaexp.NADP_NADPH): NADPH + O2 + H+ + Linoleate = H2O + NADP + Vernolic acid
- VMH HMR_2457: O2 + h + Nicotinamide adenine dinucleotide phosphate - reduced + linoleate => Water + Nicotinamide adenine dinucleotide phosphate + 12(13)-EpOME
- VMH HMR_2458: O2 + h + Nicotinamide adenine dinucleotide phosphate - reduced + linoleate => Water + Nicotinamide adenine dinucleotide phosphate + 12(13)-EpOME
